Curated chemical-gene interactions, Comparative Toxicogenomics Database
Organism: Danio rerio

The compound results in increased expression of mRNA:
- fosab, g6pc1a.1, igfbp1b, man2b2 (PMID 32454074)

The compound results in decreased expression of mRNA:
- aoc1, chia.3 (PMID 32454074)

Effects on cell and tissue processes:
- the compound results in increased lipid droplet formation, in Liver (PMID 32454074)

Compound: Roxithromycin (MeSH D015575)
